EC 1.1.1.137: ribitol-5-phosphate 2-dehydrogenase (BRENDA)
Reaction: D-ribitol 5-phosphate + NAD(P)+ = D-ribulose 5-phosphate + NAD(P)H + H+
Class: Oxidoreductases > Acting on the CH-OH group of donors > With NAD+ or NADP+ as acceptor
Synonyms: D-Rtl-5-P DH, dehydrogenase, ribitol 5-phosphate, ribitol 5-phosphate dehydrogenase, ribitol-5-P 2-dehydrogenase, ribitol-5-phosphate dehydrogenase, rtpD
KEGG pathways: Pentose and glucuronate interconversions
MetaCyc pathways: poly(ribitol phosphate) wall teichoic acid biosynthesis I (B. subtilis); poly(ribitol phosphate) wall teichoic acid biosynthesis II (S. aureus); ribitol degradation II; type IV lipoteichoic acid biosynthesis (S. pneumoniae)

Glaser, L. Ribitol-5-phosphate dehydrogenase from Lactobacillus plantarum (1963), Biochim. Biophys. Acta, 67, 252-530.
Organisms: Lactiplantibacillus plantarum
Protein: ATCC 8014
Substrates and products: D-ribulose 5-phosphate + NADH + H+ -> D-ribitol 5-phosphate + NAD+; D-ribulose 5-phosphate + NADPH + H+ -> D-ribitol 5-phosphate + NADP+
Cofactors: NAD+ (cofactor); NADP+ (cofactor); NADPH
KM: 0.009 mM for NADP+; 0.15 mM for D-ribulose 5-phosphate
pH optimum: 7.5
Storage: frozen, stable for at least a week
Purification: partial

Hausman, S.Z.; London, J. Purification and characterization of ribitol-5-phosphate and xylitol-5-phosphate dehydrogenases from strains of Lactobacillus casei (1987), J. Bacteriol., 169, 1651-1655.
Organisms: Lacticaseibacillus casei
Substrates and products: D-ribitol 5-phosphate + NAD+ <=> D-ribulose 5-phosphate + NADH; D-ribulose 5-phosphate + NADH + H+ <=> D-ribitol 5-phosphate + NAD+
Cofactors: NAD+ (absolutely specific for NAD+); NADH (cofactor); NADP+ (no activity with)
Inhibitors (-): ATP
KM: 0.025 mM for NAD+; 0.66 mM for D-ribitol 5-phosphate
Subunits: dimer (2 * 49000, denaturing PAGE)
Molecular weight: 49000 Da (2 * 49000, denaturing PAGE); 115000 Da (gel filtration)
pH optimum: 5.5-6.5 (D-ribitol 5-phosphate + NAD+); 8-9 (D-ribulose 5-phosphate + NADH)

Glaser, L. Ribitol 5-phosphate dehydrogenase (1966), Methods Enzymol., 8, 240-243.
Organisms: Lactiplantibacillus plantarum, no activity in Bacillus subtilis
Substrates and products: D-ribulose 5-phosphate + NADH + H+ -> D-ribitol 5-phosphate + NAD+ [Lactiplantibacillus plantarum]; D-ribulose 5-phosphate + NADPH + H+ -> D-ribitol 5-phosphate + NADP+ [Lactiplantibacillus plantarum]
Cofactors: NAD+ (cofactor) [Lactiplantibacillus plantarum]; NADP+ (cofactor) [Lactiplantibacillus plantarum]
KM: 0.009 mM for NADP+ [Lactiplantibacillus plantarum]; 0.15 mM for D-ribulose 5-phosphate [Lactiplantibacillus plantarum]
Specific activity: 49.3 µmol/min/mg [Lactiplantibacillus plantarum]
pH optimum: 7.5 [Lactiplantibacillus plantarum]
Storage: -20°C, lyophilized powder, stable for 3 weeks [Lactiplantibacillus plantarum]

Bourand, A.; Yebra, M.J.; Boel, G.; Maze, A.; Deutscher, J. Utilization of D-ribitol by Lactobacillus casei BL23 requires a mannose-type phosphotransferase system and three catabolic enzymes (2013), J. Bacteriol., 195, 2652-2661.
Organisms: Lacticaseibacillus casei, Lacticaseibacillus casei 64H
Natural substrates and products: D-ribitol 5-phosphate + NAD(P)+ -> D-ribulose 5-phosphate + NAD(P)H + H+ [Lacticaseibacillus casei, Lacticaseibacillus casei 64H]
Metals and ions: no increase in enzyme activity is observed when 25 mM Mg2+ or Mn2+ is added to the EDTA-containing assay mixture [Lacticaseibacillus casei]
Inhibitors (-): EDTA (complete inhibition at 50 mM, the enzyme activity can be restored by adding 25 mM Zn2+) [Lacticaseibacillus casei]
Specific activity: 76.8 µmol/min/mg (at pH 7.4, temperature not specified in the publication) [Lacticaseibacillus casei]
Names used: D-Rtl-5-P DH [Lacticaseibacillus casei]; ribitol-5-P 2-dehydrogenase [Lacticaseibacillus casei]; rtpD [Lacticaseibacillus casei]